acetylsalicylic acid lysinate
Rattus norvegicus, Comparative Toxicogenomics Database, MeSH C010395

Acetylsalicylic acid lysinate results in increased activity of protein:
- Nqo1 (PMID 18678235)

Interactions in context:
- acetylsalicylic acid lysinate inhibits the reaction [Nitroglycerin results in increased expression of NOS1 protein] (PMID 15154853)
- acetylsalicylic acid lysinate promotes the reaction [9,10-Dimethyl-1,2-benzanthracene results in increased activity of NQO1 protein] (PMID 18678235)

Effects on cell and tissue processes:
- acetylsalicylic acid lysinate affects glutathione metabolic process, in Liver (PMID 18678235)
- acetylsalicylic acid lysinate affects the reaction [9,10-Dimethyl-1,2-benzanthracene affects glutathione metabolic process], in Liver (PMID 18678235)
